Possible Homo sapiens genes, matched automatically to the figure's text: FOXP3, CTLA4, CD38, HIF1A, ADA, FOXP1, TAM, TYRO3, RHO, MMP9, AXL, RALA, GAS6
Possible Mus musculus genes, matched automatically to the figure's text: Foxp3, Ctla4, Cd38, Hif1a, Ada, Caf, Foxp1, Tyro3, Rho, Mmp9, Axl, Rala, Gas6

Caption: Targeting the tumor microenvironment. This diagram illustrates key pathways and targets within the tumor microenvironment. (A) The adenosine pathway includes CD39 and CD73, which convert ATP to adenosine, leading to immunosuppression. (B) TAM receptors (Tyro3, AXL, Mer) are shown, which mediate immune evasion and tumor progression. (C, D) Neoantigens and T cell receptor (TCR) engineering are highlighted, representing the identification of tumor-specific antigens and the modification of T cells to enhance anti-tumor immune responses
Paper: Unlocking new frontiers: novel immune targets for next-generation cancer immunotherapy. Sufian Zaheer, et al. Korean J Clin Oncol. 2025 Aug;21(2). PMC12415433, F3
Pathway figure: Targeting the tumor microenvironment
